era (ZFIN:ZDB-GENE-070117-2034)
GO-CAM causal activity model. Organism: Danio rerio.

Annotated activities:
- ZDB-GENE-070117-2034 acts causally upstream of or within ear morphogenesis [PMID 9007244]
- ZDB-GENE-070117-2034 acts causally upstream of or within otolith development [PMID 9007244]